Ortholog: trehalose dimycolate hydrolase
KEGG ortholog K27359
Symbol: cut3, tdmh

## Reactions catalysed
Trehalose dimycolate + H2O <=> Mycolic acid + Trehalose monomycolate (R13279)

## Pathways
Mycolic acid biosynthesis (map00074)
Metabolic pathways (map01100)
Biosynthesis of secondary metabolites (map01110)

## Genes in model organisms
Mycobacterium tuberculosis H37Rv: cut3

## References
Yang Y et al. A hydrolase of trehalose dimycolate induces nutrient influx and stress sensitivity to balance intracellular growth of Mycobacterium tuberculosis. Cell Host Microbe 15:153-63 (2014) PMID:24528862
